An enzyme

## Reaction
* propane-1,2-diol + NADP+ = L-lactaldehyde + NADPH + H+

## Reactions in KEGG
* Propane-1,2-diol + NADP+ <=> (S)-Lactaldehyde + NADPH + H+ (R02259)

## Substrates
* propane-1,2-diol; NADP+

## Products
* L-lactaldehyde; NADPH; H+

This enzyme is lactaldehyde reductase (NADPH).
EC 1.1.1.55
Class: Oxidoreductases > Acting on the CH-OH group of donors > With NAD+ or NADP+ as acceptor
Systematic name: propane-1,2-diol:NADP+ oxidoreductase
Also called: lactaldehyde (reduced nicotinamide adenine dinucleotide phosphate) reductase; NADP+-1,2-propanediol dehydrogenase; propanediol dehydrogenase; 1,2-propanediol:NADP+ oxidoreductase; lactaldehyde reductase (NADPH)

## Comment
* May be identical with EC 1.1.1.2 alcohol dehydrogenase (NADP+).

## History
* EC 1.1.1.55 created 1965

## References
* GUPTA NK and ROBINSON WG. The enzymatic conversion of lactaldehyde to propanediol. J Biol Chem 235:1609-12 (1960) PMID:13830319
